Pathway figure: Schematic presentation of putative sucrose utilization pathway in P
Paper: Expression of extra-cellular levansucrase in Pseudomonas syringae is controlled by the in planta fitness-promoting metabolic repressor HexR. Amna Mehmood, et al. BMC Microbiol. 2015;15:48. PMC4357207, Figure 8
Automatic matches of the figure's words to Homo sapiens gene names (unchecked): EDA, RASA1, WDTC1, SDHD, UBR5

Caption: Schematic presentation of putative sucrose utilization pathway in P. syringae PG4180. Enzymes shown in blocks are presumed to be repressed by HexR in P. putida [,] or in P. syringae (present study). Lsc, levansucrase; Glk, glucose kinase; Zwf, glucose-6-phosphate dehydrogenase; Pgl, 6-phosphogluconolactonase; Edd, 6-phosphogluconate dehydratase; Eda, 2-keto-3-deoxy-6-phosphogluconate aldolase; Gap, glyceraldehyde 3-phosphate-dehydrogenase; TCA, tricarboxylic acid cycle.
